(S,S)-2-(9Z-octadecenoyl)-sn-glycero-1-phospho-(2'-(9Z-octadecenoyl)-1'-sn-glycerol) = (S,S)-3-(9Z-octadecenoyl)-sn-glycero-1-phospho-(2'-(9Z-octadecenoyl)-1'-sn-glycerol)
Rhea reaction RHEA:86335

Participants:
- (S,S)-2-(9Z-octadecenoyl)-sn-glycero-1-phospho-(2'-(9Z-octadecenoyl)-1'-sn-glycerol) [(S,S)-bis-(2-oleoylglycero)-1-phosphate(1−)]: CHEBI:139156; formula C42H78O10P, charge -1; SMILES CCCCCCCC/C=C\CCCCCCCC(=O)O[C@@H](CO)COP(=O)([O-])OC[C@H](CO)OC(=O)CCCCCCC/C=C\CCCCCCCC
- (S,S)-3-(9Z-octadecenoyl)-sn-glycero-1-phospho-(2'-(9Z-octadecenoyl)-1'-sn-glycerol) [3-oleoyl-sn-glycero-1-phospho-(2'-oleoyl-1'-sn-glycerol)(1−)]: CHEBI:235528; formula C42H78O10P, charge -1; SMILES CCCCCCCC/C=C\CCCCCCCC(=O)OC[C@H](O)COP(=O)([O-])OC[C@H](CO)OC(=O)CCCCCCC/C=C\CCCCCCCC
Reaction SMILES (left to right): CCCCCCCC/C=C\CCCCCCCC(=O)O[C@@H](CO)COP(=O)([O-])OC[C@H](CO)OC(=O)CCCCCCC/C=C\CCCCCCCC>>CCCCCCCC/C=C\CCCCCCCC(=O)OC[C@H](O)COP(=O)([O-])OC[C@H](CO)OC(=O)CCCCCCC/C=C\CCCCCCCC
Status: approved, chemically balanced.
Comment: This reaction can occur spontaneously.

Literature: PMID:40164336
